Organism: Homo sapiens
Source: HGNC, mainclass

Members (19):
1. ALDH16A1, ALDH18A1, ALDH1A1, ALDH1A2, ALDH1A3, ALDH1B1, ALDH1L1, ALDH1L2, ALDH2, ALDH3A1, ALDH3A2, ALDH3B1, ALDH3B2, ALDH4A1, ALDH5A1, ALDH6A1, ALDH7A1, ALDH8A1, ALDH9A1

Category: Aldehyde dehydrogenases